# ADD2
Organism: Homo sapiens

Complexes listed under this subunit:
1. SLC2A1-DMTN-ADD2 complex: SLC2A1, ADD2, DMTN [CORUM; PMID 18347014]
2. Adducin complex, alpha-beta variant: ADD1, ADD2 [ComplexPortal, hu.MAP2; PMID 14755292, 29862265]